# NADP-specific glutamate dehydrogenase 2 (GDH3, YAL062W, UniProt P39708); also called NADP-GDH 2, NADP-dependent glutamate dehydrogenase 2

Organism: Saccharomyces cerevisiae S288C
EC: 1.4.1.4
General function: Involved in oxidoreductase activity
Specific function: L-glutamate + H(2)O + NADP(+) = 2-oxoglutarate + NH(3) + NADPH

## Pathways
Glutamate Metabolism (PW002376); Nitrogen metabolism (PW002504); Alanine, aspartate and glutamate metabolism (ec00250); Arginine and proline metabolism (ec00330); Nitrogen metabolism (ec00910)

## Reactions
Oxoglutaric acid + Ammonium + NADPH + hydron => water + NADP + L-Glutamic acid
Ammonia + NADPH + hydron + Oxoglutaric acid => water + NADP + L-Glutamic acid
Oxoglutaric acid + NADPH + hydron + Ammonium => NADP + L-Glutamic acid + water

## Metabolites
Ammonia; Oxoglutaric acid; L-Glutamic acid; Ammonium; NADPH; NADP; hydron; water

## Gene Ontology
Function: oxidoreductase activity, acting on the CH-NH2 group of donors, NAD or NADP as acceptor; oxidoreductase activity, acting on the CH-NH2 group of donors; oxidoreductase activity; catalytic activity; binding
Process: oxidation reduction; metabolic process; cellular metabolic process; cellular amino acid and derivative metabolic process; cellular amino acid metabolic process

## References
PMID 7731988